RHEA:44528: 1-hexadecanoyl-2-(9Z-octadecenoyl)-sn-glycero-3-phospho-(1D-myo-inositol) + H2O = 1-hexadecanoyl-sn-glycero-3-phospho-(1D-myo-inositol) + (9Z)-octadecenoate + H(+)

Left side:
- 1-hexadecanoyl-2-(9Z-octadecenoyl)-sn-glycero-3-phospho-(1D-myo-inositol) [1-hexadecanoyl-2-(9Z-octadecenoyl)-sn-glycero-3-phospho-D-myo-inositol(1−)]: CHEBI:72837; formula C43H80O13P, charge -1; SMILES CCCCCCCC/C=C\CCCCCCCC(=O)O[C@H](COC(=O)CCCCCCCCCCCCCCC)COP(=O)([O-])O[C@@H]1[C@H](O)[C@H](O)[C@@H](O)[C@H](O)[C@H]1O
- H2O [water]: CHEBI:15377; formula H2O, charge 0; SMILES O
Right side:
- 1-hexadecanoyl-sn-glycero-3-phospho-(1D-myo-inositol) [1-hexadecanoyl-sn--glycero-3-phospho-D-myo-inositol(1−)]: CHEBI:72833; formula C25H48O12P, charge -1; SMILES CCCCCCCCCCCCCCCC(=O)OC[C@@H](O)COP(=O)([O-])O[C@@H]1[C@H](O)[C@H](O)[C@@H](O)[C@H](O)[C@H]1O
- (9Z)-octadecenoate [oleate]: CHEBI:30823; formula C18H33O2, charge -1; SMILES CCCCCCCC/C=C\CCCCCCCC(=O)[O-]
- H(+) [hydron]: CHEBI:15378; formula H, charge 1; SMILES [H+]
Reaction SMILES (left to right): CCCCCCCC/C=C\CCCCCCCC(=O)O[C@H](COC(=O)CCCCCCCCCCCCCCC)COP(=O)([O-])O[C@@H]1[C@H](O)[C@H](O)[C@@H](O)[C@H](O)[C@H]1O.[H]O[H]>>CCCCCCCCCCCCCCCC(=O)OC[C@@H](O)COP(=O)([O-])O[C@@H]1[C@H](O)[C@H](O)[C@@H](O)[C@H](O)[C@H]1O.CCCCCCCC/C=C\CCCCCCCC(=O)[O-].[H+]
Status: approved, chemically balanced.

Enzymes curated in Swiss-Prot (6 proteins, 6 organisms):
- Mus musculus (Mouse): Abhd16a, Phosphatidylserine lipase ABHD16A (Q9Z1Q2; physiological direction left-to-right; experimental; PMID:25580854)
- Bos taurus (Bovine): ABHD16A, Phosphatidylserine lipase ABHD16A (Q1JPD2; by similarity)
- Homo sapiens (Human): ABHD16A, Phosphatidylserine lipase ABHD16A (O95870; by similarity)
- Macaca fascicularis (Crab-eating macaque) (Cynomolgus monkey): ABHD16A, Phosphatidylserine lipase ABHD16A (Q4R8P0; by similarity)
- Pongo abelii (Sumatran orangutan) (Pongo pygmaeus abelii): ABHD16A, Phosphatidylserine lipase ABHD16A (Q5R6S0; by similarity)
- Rattus norvegicus (Rat): Abhd16a, Phosphatidylserine lipase ABHD16A (Q6MG55; by similarity)

Literature: PMID:25580854
